Pathway figure: The roles of apoptosis, autophagy and unfolded protein response in arbovirus, influenza virus, and HIV infections
Paper: PMC6527025
Possible Homo sapiens genes, matched automatically to the figure's text: MAVS, IRF3, ATG12, ATG5
